iCstr1116FB23 (BioModels MODEL2304270004): Aminobenzoate degradation
Organism: Corynebacterium striatum
1 reaction and 2 genes.

1. 3-hydroxyacyl-CoA dehydratase (3-hydroxybutanoyl-CoA), EC 4.2.1.150, 4.2.1.17, 4.2.1.55
   (S)-3-Hydroxybutanoyl-CoA ⇌ Crotonoyl-CoA + H2O  (default)
   Genes: I6I73_08330 or I6I73_03365

Genes: I6I73_08330, I6I73_03365